A KEGG ortholog group

Pathways
* mRNA surveillance pathway (map03015)
* Viral life cycle - HIV-1 (map03250)

Functional classification
* KEGG Orthology (KO) > Brite Hierarchies > Protein families: genetic information processing > Messenger RNA biogenesis
* Messenger RNA biogenesis > Eukaryotic type > mRNA processing factors > 3' end processing > Pre-mRNA cleavage factor Im (CFIm)

This ortholog is cleavage and polyadenylation specificity factor subunit 6/7.
KEGG ortholog K14398
Symbol: CPSF6_7

Genes in model organisms
* Homo sapiens (human): CPSF6, CPSF7
* Mus musculus (house mouse): Cpsf7, Cpsf6
* Drosophila melanogaster (fruit fly): Cpsf6
* Caenorhabditis elegans (nematode): cfim-2
* Arabidopsis thaliana (thale cress): AT1G13190, AT5G55670
* Rattus norvegicus (rat): Cpsf6, Cpsf7
* Danio rerio (zebrafish): cpsf6
* Oryza sativa japonica (Japanese rice): 4345901, 4347363

References
* Ruegsegger U et al. Purification and characterization of human cleavage factor Im involved in the 3' end processing of messenger RNA precursors. J Biol Chem 271:6107-13 (1996) PMID:8626397
* Yang Q et al. Crystal structure of a human cleavage factor CFI(m)25/CFI(m)68/RNA complex provides an insight into poly(A) site recognition and RNA looping. Structure 19:368-77 (2011) doi:10.1016/j.str.2010.12.021
